Betaine biosynthesis via choline pathway in Burkholderia vietnamiensis (strain G4 / LMG 22486) (Burkholderia cepacia (strain R1808))

Class: Amine and polyamine biosynthesis

Regulator: HTH-type transcriptional regulator BetI, gene betI (Bcep1808_3429), UniProt A4JJG4
  Function: Repressor involved in the biosynthesis of the osmoprotectant glycine betaine. It represses transcription of the choline transporter BetT and the genes of BetAB involved in the synthesis of glycine betaine (By similarity).

Sub-pathway: betaine aldehyde from choline (cytochrome c reductase route)
Step 1 of 1: Oxygen-dependent choline dehydrogenase, gene betA (Bcep1808_3431), UniProt A4JJG6, EC 1.1.99.1, 1.2.1.8
  choline + A = betaine aldehyde + AH2 [RHEA:17433]
  betaine aldehyde + NAD(+) + H2O = glycine betaine + NADH + 2 H(+) [RHEA:15305]
  Cofactors: FAD
  Function: Involved in the biosynthesis of the osmoprotectant glycine betaine. Catalyzes the oxidation of choline to betaine aldehyde and betaine aldehyde to glycine betaine at the same rate.
  Evidence for the pathway: by sequence model

Sub-pathway: betaine from betaine aldehyde
Step 1 of 1: Betaine aldehyde dehydrogenase, gene betB (Bcep1808_3430), UniProt A4JJG5, EC 1.2.1.8
  betaine aldehyde + NAD(+) + H2O => glycine betaine + NADH + 2 H(+) [RHEA:15305]
  Cofactors: K(+)
  Evidence for the pathway: by sequence model
